Peptidoglycan Metabolism in Streptomyces albus J1074
Subsystem of Salb-GEM, a genome-scale metabolic model of Streptomyces albus J1074. It holds 1 reaction and 1 gene.
The model file names no subsystems; reactions are grouped by the subsystem or pathway that their identifiers have in BiGG, VMH, KEGG or MetaCyc, so a group may be only a fragment of its pathway.

1. UDP-N-acetylmuramoyl-L-alanyl-D-glutamate--lysine ligase;UDP-N-acetylmuramoyl-L-alanyl-D-glutamate--L-lysine ligase, EC 6.3.2.7
   ATP + L-Lysine + UDP-N-acetylmuramoyl-L-alanyl-D-glutamate -> ADP + H+ + Phosphate + UDP-N-acetyl-alpha-D-muramoyl-L-alanyl-gamma-D-glutamyl-L-lysine  (cytoplasm)
   Genes: XNR_4790
   Note: Included by getModelFromHomology